SHC-transforming protein 1 with phosphorylation (SHC-transforming protein 1, SHC1, UniProt P29353)

Organism: Homo sapiens
Cofactors: Phosphate

Reactions it takes part in:
Insulin receptor substrate 1 with Phosphorylation + SHC-transforming protein 1 with phosphorylation + Growth factor receptor-bound protein 2 => GRB2-IRS-SHC complex
SHC-transforming protein 1 => SHC-transforming protein 1 with phosphorylation; catalysed by Insulin receptor

Regulation:
Proto-oncogene tyrosine-protein kinase Src activates (+) SHC-transforming protein 1 with phosphorylation
Tyrosine-protein kinase SYK with Phosphate activates (+) SHC-transforming protein 1 with phosphorylation
SHC-transforming protein 1 with phosphorylation activates (+) GRB2/SOS complex